Data on one enzyme class from the literature (BRENDA)

Natural substrates and products:
- aerobic nicotinic acid degradation, nice gene cluster is responsible for the aerobic nicotinic acid degradation; Pseudomonas putida, Pseudomonas putida KT 2240 [Jimenez 2008]
- 2,5-dihydroxypyridine + O2 + H2O -> maleamate + formate (nicotinic acid catabolism); Pseudomonas fluorescens, Pseudomonas fluorescens N-9, Pseudomonas putida [Behrman 1957, Gauthier 1971]
- 2,5-dihydroxypyridine + O2 -> N-formylmaleamic acid; Pseudomonas putida, Pseudomonas putida KT 2240, Cupriavidus campinensis, Cupriavidus campinensis 23K8, Agrobacterium sp. DW-1 [Jimenez 2010, Kutanovas 2016, Zhao 2019, Wei 2022, Liu 2021]
- 2,5-dihydroxypyridine + O2 -> N-formylmaleamic acid (activation with 10 mM DTT and 0.5 mM FeSO4 (25 min, 25°C); product: ring cleavage between carbon 5 and 6, further conversion to formic and maleamic acid is catalyzed by the NicD protein, a deformylase similar to some members of the alpha/beta-hydolase fold superfamily); Pseudomonas putida, Pseudomonas putida KT 2240 [Jimenez 2008]
- 2,5-dihydroxypyridine + O2 -> N-formylmaleamic acid (aerobic catabolism of nicotinic acid); Pseudomonas putida, Pseudomonas putida KT 2240 [Jimenez 2008]

Substrates and products:
- no activity with: 2,3-dihydroxypyridine, 2,4-dihydroxypyridine, 2-hydroxypyridine, 3-hydroxypyridine, 4-hydroxypyridine, NA, 6HNA, 2-carboxypyridine, pyridoxamine, pyridoxal, catechol, protocatechuate, gentisate, gallate, resorcinol, hydroquinone, or pyrogallol; Pseudomonas putida, Pseudomonas putida KT 2240 [Jimenez 2008]
- 2,5-dihydroxypyridine + O2 + H2O -> maleamate + formate; Pseudomonas fluorescens, Pseudomonas fluorescens N-9, Pseudomonas putida, Achromobacter sp. [Behrman 1957, Nozaki 1974, Cain 1974]
- 2,5-dihydroxypyridine + O2 + H2O -> maleamate + formate (O2 cannot be replaced by methylene blue); Gram-negative rod [Orpin 1972]
- 2,5-dihydroxypyridine + O2 + H2O -> maleamate + formate (strictly specific for 2,5-dihydroxypyridine); Pseudomonas putida [Gauthier 1971]
- 2,5-dihydroxypyridine + O2 -> N-formylmaleamic acid (a series of combined quantum mechanics and molecular mechanics (QM/MM) calculations is performed to illuminate the catalytic mechanism of 2,5-dihydroxypyridine dioxygenase (NicX). On the basis of the calculations, the most plausible reaction pathway and the structures of transition states and intermediates involved in the reaction, as well as the energy profiles, are described in detail); Pseudomonas putida [Wei 2022]
- 2,5-dihydroxypyridine + O2 -> N-formylmaleamic acid (extradiol ring-cleavage dioxygenase cleaves between carbons 5 and 6); Pseudomonas putida, Pseudomonas putida KT 2240 [Jimenez 2008]
- 2,5-dihydroxypyridine + O2 -> N-formylmaleamic acid (two key factors may influence the substrate specificity of the enzyme (NicX): 1. the successful binding of substrates in the active center, in which the pocket residues, including His189, His105, and Glu177, play a key role in substrate recognition, 2. the activation of the substrate by electron transfer from the substrate to dioxygen. Based on the crystal structure of the 2,5-dihydroxypyridine dioxygenase (NicX), an enzyme-substrate complex model is constructed and QM/MM calculations are carried out to unravel the mechanism of NicX-catalyzed heterocyclic ring cleavage involved in the biochemical degradation of nicotine); Pseudomonas putida [Wei 2022]

Cofactors:
- heme; Pseudomonas putida [Jimenez 2008]

Metals and ions:
- Fe2+ (Fe2+-dependent enzyme); Agrobacterium sp. DW-1 [Zhao 2019]
- Fe2+ (dependent on); Pseudomonas putida [Jimenez 2010]
- Fe2+ (mononuclear non-heme iron enzyme); Pseudomonas putida [Wei 2022]
- Fe2+ (one mole per mole enzyme, activation of enzyme with 0.5 mM FeSO4 for 15 min at 25°C, replacement with other divalent cations do not lead to detectable 2,5-dihydroxypyridine dioxygenase activity); Pseudomonas putida [Jimenez 2008]
- Fe2+ (purified enzyme is inactive, Fe2+-dependent reactivation of the purified enzyme (0.025 mM), 0.0198 mM iron is detected, indicating that the ratio of mol of iron to mol of a monomer of NicX is near 1.0); Pseudomonas putida [Jimenez 2008]
- Fe2+ (the enzyme uses a mononuclear non-heme iron enzyme to catalyze the oxidative pyridine ring cleavage reaction); Pseudomonas putida [Liu 2021]
- Iron (Fe2+ requirement); Pseudomonas putida, Gram-negative rod, Achromobacter sp. [Gauthier 1971, Orpin 1972, Cain 1974]
- Iron (enzyme contains loosly bound Fe3+); Pseudomonas putida [Gauthier 1971]

Activators (+):
- DTT; Pseudomonas putida [Jimenez 2010]
- glutathione (requirement); Gram-negative rod [Orpin 1972]
- L-cysteine (enzyme has a specific requirement for L-cysteine (6.7 mM), required to restore full activity after dialysis or treatment with chelating agents); Achromobacter sp. [Cain 1974]

Inhibitors (-):
- 1,10-phenanthroline; Pseudomonas putida [Nozaki 1974, Gauthier 1971]
- 2,2'-dipyridyl; Pseudomonas putida [Nozaki 1974, Gauthier 1971]
- 2,2'-dipyridyl (90% inhibition at 0.5 mM); Gram-negative rod [Orpin 1972]
- EDTA; Pseudomonas putida [Nozaki 1974, Gauthier 1971]
- EDTA (iron chelant); Pseudomonas putida [Jimenez 2008]
- H2O2; Pseudomonas putida [Nozaki 1974, Gauthier 1971]
- H2O2 (oxidizing agent); Pseudomonas putida [Jimenez 2008]
- iodoacetamide; Pseudomonas putida [Gauthier 1971]
- KCN; Pseudomonas putida [Nozaki 1974, Gauthier 1971]
- N-ethylmaleimide; Pseudomonas putida [Nozaki 1974, Gauthier 1971]
- p-chloromercuribenzoate; Pseudomonas putida [Nozaki 1974, Gauthier 1971]
- Pyridine-1,2-diol; Achromobacter sp. [Cain 1974]
- Pyridine-1,4-diol; Achromobacter sp. [Cain 1974]
- pyridine-2,3-diol; Achromobacter sp. [Cain 1974]
- pyridine-2,4-diol; Achromobacter sp. [Cain 1974]
- Pyridine-3,4-diol; Achromobacter sp. [Cain 1974]
- Tiron (i.e. 4,5-dihydroxy-1,3-benzene disulfonic acid); Pseudomonas putida [Gauthier 1971]

KM:
- 0.07 mM for 2,5-dihydroxypyridine (25°C); Pseudomonas putida [Jimenez 2008]
- 0.07 mM for 2,5-dihydroxypyridine (pH 8.0, 25°C, strict substrate specificity); Pseudomonas putida [Jimenez 2008]

Specific activity:
- 0.13 µmol/min/mg (pyridine-2,6-dicarboxylic acid-induced cells of strain 23K8, pH 7.2, 30°C); Cupriavidus campinensis [Kutanovas 2016]
- 15.3 µmol/min/mg; Achromobacter sp. [Cain 1974]
- 2.3 µmol/min/mg (Vmax, pH 8.0, 25°C); Pseudomonas putida [Jimenez 2008]
- 38.3 µmol/min/mg; Pseudomonas putida [Gauthier 1971]
- 6 µmol/min/mg (pH 8.0, 25°C, in cell extracts of Escherichia coli BL21(DE3) overexpressing the nicX gene); Pseudomonas putida [Jimenez 2008]

Function:
- metabolism (the enzyme catalyzes the last step of putative pathway of pyridine-2,3-dicarboxylic acid oxidation in Cupriavidus campinensis 23K8); Cupriavidus campinensis [Kutanovas 2016]
- physiological function (the enzyme is involved in the 3-hydroxypyridine degradation pathway); Agrobacterium sp. DW-1 [Zhao 2019]

Localisation:
- cytosol; Pseudomonas fluorescens [Behrman 1957]

Source tissue:
- cell culture (pyridine-2,6-dicarboxylic acid- and pyridine-2,3-dicarboxylic acid-induced strain 23K8 cells. The cells do not grow on pyridine-2,5-dicarboxylic acid); Cupriavidus campinensis [Kutanovas 2016]

Variants:
- nic gene cluster knockout mutants do not grow on nicotinic acid as sole carbon source in contrary to the wild-type, this ability can be restored by introducing a broad-host-range plasmid harboring a 14 kb DNA cassette containing the complete nice cluster, NicX knockout mutant does not show 2,5DHP dioxygenase activity; Pseudomonas putida [Jimenez 2008]

Subunits:
- x * 39000, SDS-PAGE; Pseudomonas putida [Jimenez 2008]
- x * 39500, SDS-PAGE; Pseudomonas putida [Nozaki 1974, Gauthier 1971]
- hexamer (6 * 38 883, a hexameric assembly composed of two cyclic trimers, gel filtration and mass spectrometry); Pseudomonas putida [Jimenez 2010]
- monomer (1 * 39000, amino acid sequence similarity to aminopeptidase S from Staphylococcus aureus and aminopeptidase T from Thermus thermophilus, 2 globular domains); Pseudomonas putida [Jimenez 2008]

Molecular weight:
- 143200 Da (gel filtration and mass spectrometry); Pseudomonas putida [Jimenez 2010]
- 242000 Da (sucrose density gradient centrifugation (+ dithiothreitol)); Pseudomonas putida [Nozaki 1974, Gauthier 1971]
- 330000-340000 Da (gel filtration); Achromobacter sp. [Cain 1974]
- 39000 Da (SDS-PAGE); Pseudomonas putida [Jimenez 2008]
- 39500 Da (x * 39500, SDS-PAGE); Pseudomonas putida [Nozaki 1974, Gauthier 1971]

pH optimum:
- 7.2 (assay at); Cupriavidus campinensis [Kutanovas 2016]
- 7.5; Gram-negative rod [Orpin 1972]
- 8; Pseudomonas putida [Gauthier 1971, Jimenez 2008]
- 8 (assay at); Pseudomonas putida [Jimenez 2010]

Temperature optimum:
- 25 °C; Pseudomonas putida [Jimenez 2008]
- 25 °C (assay at); Pseudomonas putida [Jimenez 2010]
- 30 °C (assay at); Achromobacter sp., Cupriavidus campinensis [Cain 1974, Kutanovas 2016]

Thermal stability:
- 60 °C (10 min, enzyme in crude extract stable); Achromobacter sp. [Cain 1974]
- 65 °C (10 min, enzyme in crude extract, 75% loss of activity); Achromobacter sp. [Cain 1974]

Stability:
- combination of dithiothreitol and FeSO4 is detrimental during long-term incubation at 0°C; Pseudomonas putida [Nozaki 1974, Gauthier 1971]
- dialysis against phosphate buffer: complete loss of activity; Achromobacter sp. [Cain 1974]
- dithiothreitol stabilizes; Pseudomonas putida [Nozaki 1974, Gauthier 1971]
- incubation with or dialysis against 0.001 mM 8-hydroxyquinoline and by (NH4)2SO4 fractionation: complete loss of activity; Achromobacter sp. [Cain 1974]
- L-cysteine: enzyme has a specific requirement for L-cysteine, 6.7 mM, required to restore full activity after dialysis or treatment with chelating agents; Achromobacter sp. [Cain 1974]

Storage:
- -20°C, stable for at least several weeks, enzyme in crude extract; Achromobacter sp. [Cain 1974]
- -40°C, 3 months, 20% loss of activity; Pseudomonas putida [Gauthier 1971]
- 0°C, 20 mM sodium phosphate, pH 7.5, half-life: 2-3 days, addition of dithiothreitol extends half-life to about 2 weeks; Pseudomonas putida [Gauthier 1971]
- 4°C, purified recombinant enzyme, 20 mM HEPES pH 7.5, 0.1 M NaCl, and 2 mM DTT, maintains its activity for several days; Pseudomonas putida [Jimenez 2010]
- 4°C, several days, enzyme in crude extract; Achromobacter sp. [Cain 1974]

Oxidation stability:
- rapid loss of activity in air, purified enzyme, t1/2 is 2 h; Achromobacter sp. [Cain 1974]

Crystal structure:
- hanging-drop vapor-diffusion method at 20°C, crystal structure for the resting form of the enzyme (NicX), as well as a complex structure wherein 2,5-hydroxy-pyridine and N-formylmaleamic acid are trapped in different subunits. The resting state structure displays an octahedral coordination for Fe(II) with two histidine residues (His265 and His318), a serine residue (Ser302), a carboxylate ligand (Asp320), and two water molecules. 2,5-Hydroxy-pyridine does not bind as a ligand to Fe(II), yet its interactions with Leu104 and His105 function to guide and stabilize the substrate to the appropriate position to initiate the reaction; Pseudomonas putida [Liu 2021]
- purified recombinant NicX, hanging drop vapour diffusion method, 0.001 ml of 14 mg/ml protein in 20 mM HEPES pH 7.5, 0.1 M NaCl, and 2 mM DTT, is mixed with 0.001 ml of reservoir solution, containing 22% w/v PEG 4000, 0.1 M sodium acetate and 0.1 M HEPES pH 7.5, 2 mM DTT, and with 1 ml 50 mM EDTA, 18°C, method optimization, X-ray diffraction structure determination and analysis at 2.0 A resolution; Pseudomonas putida [Jimenez 2010]

Cloning:
- functional overexpression in Escherichia coli strain BL21 (DE3); Pseudomonas putida [Jimenez 2010]
- PCR-amplification of nicX gene, overexpression of nix gene in Escherichia coli BL21(DE3) cells with plasmid pETNicX, for knockout mutants transformation of pKnicX plasmid into Pseudomonas putida KT2440 as recipient, using Escherichia coli DH10B(pKnicX) as donor strain, Escherichia coli HB101 (pRK600) as helper strain; Pseudomonas putida [Jimenez 2008]
- phylogenetic analysis; Cupriavidus campinensis [Kutanovas 2016]
- the nicX gene is overexpressed in Escherichia coli BL21(DE3) cells containing plasmid pETNicX; Pseudomonas putida [Jimenez 2008]

Purification:
- Escherichia coli cells overexpressing NicX are harvested and disrupted by passage through a French press, supernatant applied to DEAE-cellulose column with 50 mM NaH2PO4 buffer, pH 7.5, washed with buffer (0.1-0.3 M) containing 0.1 M NaCl, fraction with 2,5-dihydroxypyridine deoxygenase activity pooled and dialyzed with 20 mM NaH2PO4 buffer, pH 7.5, loaded onto hydroxyapatite column, eluted with 20-100 mM NaH2PO4 buffer, pH 7.0, fractions with enzyme activity pooled, dialyzed in 20 mM NaH2PO4 buffer, pH 7.5, and concentrated; Pseudomonas putida [Jimenez 2008]
- partial; Achromobacter sp. [Cain 1974]
- recombinant enzyme; Pseudomonas putida [Jimenez 2008]
- recombinant enzyme from Escherichia coli strain BL21(DE3) by anion exchange and hydroxyapatite chromatography; Pseudomonas putida [Jimenez 2010]

Application:
- biotechnology (the enzyme catalyzes one step in a new process of detoxification/biotransformation of N-heterocyclic aromatic compounds); Pseudomonas putida [Jimenez 2008]

Enzyme: EC 1.13.11.9: 2,5-dihydroxypyridine 5,6-dioxygenase.
Synonyms: 2,5-DHP dioxygenase, 2,5-dihydroxypyridine dioxygenase, 2,5-dihydroxypyridine oxygenase, 2,5DHP dioxygenase, EC 1.13.1.9, NicX, NicX protein, oxygenase, 2,5-dihydroxypyridine 5,6-di-, pyridine-2,5-diol dioxygenase
KEGG pathways: Microbial metabolism in diverse environments; Nicotinate and nicotinamide metabolism
MetaCyc pathways: nicotinate degradation I; nicotine degradation II (pyrrolidine pathway); nicotine degradation III (VPP pathway); picolinate degradation
Protein:
- Pseudomonas fluorescens, Pseudomonas putida, Gram-negative rod, Pseudomonas putida KT 2240, Agrobacterium sp. DW-1 [Behrman 1957, Nozaki 1974, Gauthier 1971, Orpin 1972, Jimenez 2010, Zhao 2019]
- G2 and 2L; Achromobacter sp. [Cain 1974]
- KT2440; Pseudomonas putida, Pseudomonas putida KT 2240 [Jimenez 2008]
- i.e. Wautersia campinensis; Cupriavidus campinensis, Cupriavidus campinensis 23K8 [Kutanovas 2016]
- nicX (Q88FY1); Pseudomonas putida [Wei 2022, Liu 2021]
Names used:
- 2,5-DHP dioxygenase; Pseudomonas putida [Jimenez 2010]
- 2,5-dihydroxypyridine dioxygenase; Pseudomonas putida, Cupriavidus campinensis, Agrobacterium sp. DW-1 [Jimenez 2008, Jimenez 2010, Kutanovas 2016, Zhao 2019, Wei 2022, Liu 2021]
- 2,5DHP dioxygenase; Pseudomonas putida [Jimenez 2008]
- NicX; Pseudomonas putida [Jimenez 2008, Jimenez 2010, Wei 2022, Liu 2021]
- NicX protein; Pseudomonas putida [Jimenez 2008]

References:
[Behrman 1957] Behrman, E.J.; Stanier, R.Y. The bacterial oxidation of nicotinic acid (1957), J. Biol. Chem., 228, 923-945.
[Nozaki 1974] Nozaki, M. Nonheme iron dioxygenase (1974), Mol. Mech. Oxygen Activ. (Hayaishi, O., ed.) Academic Press, New York, , 135-165.
[Gauthier 1971] Gauthier, J.J.; Rittenberg, S.C. The metabolism of nicotinic acid. I. Purification and properties of 2,5-dihydroxypyridine oxygenase from Pseudomonas putida N-9 (1971), J. Biol. Chem., 246, 3737-3742.
[Orpin 1972] Orpin, C.G.; Knight, M.; Evans, W.C. The bacterial oxidation of picolinamide, a photolytic product of Diquat (1972), Biochem. J., 127, 819-831.
[Cain 1974] Cain, R.B.; Houghton, C.; Wright, K.A. Microbial metabolism of the pyridine ring. Metabolism of 2- and 3-hydroxypyridines by the maleamate pathway in Achromobacter sp (1974), Biochem. J., 140, 293-300.
[Jimenez 2008] Jimenez, J.; Canales, A.; Jimenez-Barbero, J.; Ginalski, K.; Rychlewski, L.; Garcia, J.; Diaz, E. Deciphering the genetic determinants for aerobic nicotinic acid degradation: The nic cluster from Pseudomonas putida KT2440 (2008), Proc. Natl. Acad. Sci. USA, 105, 11329-11334.
[Jimenez 2010] Jimenez, J.I.; Acebron, I.; Garcia, J.L.; Diaz, E.; Mancheno, J.M. A preliminary crystallographic study of recombinant NicX, an Fe2+-dependent 2,5-dihydroxypyridine dioxygenase from Pseudomonas putida KT2440 (2010), Acta Crystallogr. Sect. F, 66, 549-553.
[Kutanovas 2016] Kutanovas, S.; Karvelis, L.; Vaitekunas, J.; Stankeviciute, J.; Gasparaviciute, R.; Meskys, R. Isolation and characterization of novel pyridine dicarboxylic acid-degrading microorganisms (2016), Chemija, 27, 74-83 .
[Zhao 2019] Zhao, S.; Hu, C.; Guo, L.; Li, K.; Yu, H. Isolation of a 3-hydroxypyridine degrading bacterium, Agrobacterium sp. DW-1, and its proposed degradation pathway (2019), AMB Express, 9, 65 .
[Wei 2022] Wei, J.; Wang, Y.; Li, X.; Zhang, X.; Liu, Y. Mechanistic insights into pyridine ring degradation catalyzed by 2,5-dihydroxypyridine dioxygenase NicX (2022), Inorg. Chem., 61, 2517-2529 .
[Liu 2021] Liu, G.; Zhao, Y.L.; He, F.; Zhang, P.; Ouyang, X.; Tang, H.; Xu, P. Structure-guided insights into heterocyclic ring-cleavage catalysis of the non-heme Fe (II) dioxygenase NicX (2021), Nat. Commun., 12, 1301 .